ADAMTSL4: pathway-derived functional interactions
Reactome functional interaction network. Organism: Homo sapiens.

ADAMTSL4 is acted on by [catalysis] B3GLCT, POFUT2.